Aluminum (part 2 of 8)
organism not stated, Comparative Toxicogenomics Database, MeSH D000535

- [APP protein modified form binds to Aluminum] which results in decreased expression of COL8A1 mRNA (PMID 21298039)
- [APP protein modified form binds to Aluminum] which results in decreased expression of COPE mRNA (PMID 21298039)
- [APP protein modified form binds to Aluminum] which results in decreased expression of COPS9 mRNA (PMID 21298039)
- [APP protein modified form binds to Aluminum] which results in decreased expression of CORIN mRNA (PMID 21298039)
- [APP protein modified form binds to Aluminum] which results in decreased expression of CPA1 mRNA (PMID 21298039)
- [APP protein modified form binds to Aluminum] which results in decreased expression of CPA4 mRNA (PMID 21298039)
- [APP protein modified form binds to Aluminum] which results in decreased expression of CPB1 mRNA (PMID 21298039)
- [APP protein modified form binds to Aluminum] which results in decreased expression of CPB2 mRNA (PMID 21298039)
- [APP protein modified form binds to Aluminum] which results in decreased expression of CPNE5 mRNA (PMID 21298039)
- [APP protein modified form binds to Aluminum] which results in decreased expression of CPNE8 mRNA (PMID 21298039)
- [APP protein modified form binds to Aluminum] which results in decreased expression of CRISP1 mRNA (PMID 21298039)
- [APP protein modified form binds to Aluminum] which results in decreased expression of CRISP2 mRNA (PMID 21298039)
- [APP protein modified form binds to Aluminum] which results in decreased expression of CRYAA mRNA (PMID 21298039)
- [APP protein modified form binds to Aluminum] which results in decreased expression of CRYAB mRNA (PMID 21298039)
- [APP protein modified form binds to Aluminum] which results in decreased expression of CRYBA2 mRNA (PMID 21298039)
- [APP protein modified form binds to Aluminum] which results in decreased expression of CSNK1A1L mRNA (PMID 21298039)
- [APP protein modified form binds to Aluminum] which results in decreased expression of CST9L mRNA (PMID 21298039)
- [APP protein modified form binds to Aluminum] which results in decreased expression of CTDP1 mRNA (PMID 21298039)
- [APP protein modified form binds to Aluminum] which results in decreased expression of CTHRC1 mRNA (PMID 21298039)
- [APP protein modified form binds to Aluminum] which results in decreased expression of CTSS mRNA (PMID 21298039)
- [APP protein modified form binds to Aluminum] which results in decreased expression of CUL4A mRNA (PMID 21298039)
- [APP protein modified form binds to Aluminum] which results in decreased expression of CUL5 mRNA (PMID 21298039)
- [APP protein modified form binds to Aluminum] which results in decreased expression of CXCL12 mRNA (PMID 21298039)
- [APP protein modified form binds to Aluminum] which results in decreased expression of CXORF58 mRNA (PMID 21298039)
- [APP protein modified form binds to Aluminum] which results in decreased expression of CYFIP1 mRNA (PMID 21298039)
- [APP protein modified form binds to Aluminum] which results in decreased expression of CYLC1 mRNA (PMID 21298039)
- [APP protein modified form binds to Aluminum] which results in decreased expression of CYP2B7P mRNA (PMID 21298039)
- [APP protein modified form binds to Aluminum] which results in decreased expression of CYP2R1 mRNA (PMID 21298039)
- [APP protein modified form binds to Aluminum] which results in decreased expression of CYP3A7 mRNA (PMID 21298039)
- [APP protein modified form binds to Aluminum] which results in decreased expression of CYP4A11 mRNA (PMID 21298039)
- [APP protein modified form binds to Aluminum] which results in decreased expression of CYP4F22 mRNA (PMID 21298039)
- [APP protein modified form binds to Aluminum] which results in decreased expression of CYP4F2 mRNA (PMID 21298039)
- [APP protein modified form binds to Aluminum] which results in decreased expression of CYP7A1 mRNA (PMID 21298039)
- [APP protein modified form binds to Aluminum] which results in decreased expression of DACT1 mRNA (PMID 21298039)
- [APP protein modified form binds to Aluminum] which results in decreased expression of DACT3 mRNA (PMID 21298039)
- [APP protein modified form binds to Aluminum] which results in decreased expression of DAZL mRNA (PMID 21298039)
- [APP protein modified form binds to Aluminum] which results in decreased expression of DBNDD1 mRNA (PMID 21298039)
- [APP protein modified form binds to Aluminum] which results in decreased expression of DCAF11 mRNA (PMID 21298039)
- [APP protein modified form binds to Aluminum] which results in decreased expression of DCUN1D2 mRNA (PMID 21298039)
- [APP protein modified form binds to Aluminum] which results in decreased expression of DEFB114 mRNA (PMID 21298039)
- [APP protein modified form binds to Aluminum] which results in decreased expression of DEFB129 mRNA (PMID 21298039)
- [APP protein modified form binds to Aluminum] which results in decreased expression of DENND6B mRNA (PMID 21298039)
- [APP protein modified form binds to Aluminum] which results in decreased expression of DGAT1 mRNA (PMID 21298039)
- [APP protein modified form binds to Aluminum] which results in decreased expression of DGAT2L6 mRNA (PMID 21298039)
- [APP protein modified form binds to Aluminum] which results in decreased expression of DHX30 mRNA (PMID 21298039)
- [APP protein modified form binds to Aluminum] which results in decreased expression of DHX34 mRNA (PMID 21298039)
- [APP protein modified form binds to Aluminum] which results in decreased expression of DIDO1 mRNA (PMID 21298039)
- [APP protein modified form binds to Aluminum] which results in decreased expression of DNAJB7 mRNA (PMID 21298039)
- [APP protein modified form binds to Aluminum] which results in decreased expression of DNM3 mRNA (PMID 21298039)
- [APP protein modified form binds to Aluminum] which results in decreased expression of DOC2A mRNA (PMID 21298039)
- [APP protein modified form binds to Aluminum] which results in decreased expression of DOCK8-AS1 mRNA (PMID 21298039)
- [APP protein modified form binds to Aluminum] which results in decreased expression of DSCAML1 mRNA (PMID 21298039)
- [APP protein modified form binds to Aluminum] which results in decreased expression of DSG1 mRNA (PMID 21298039)
- [APP protein modified form binds to Aluminum] which results in decreased expression of DUSP21 mRNA (PMID 21298039)
- [APP protein modified form binds to Aluminum] which results in decreased expression of DYNLRB2 mRNA (PMID 21298039)
- [APP protein modified form binds to Aluminum] which results in decreased expression of EAF1 mRNA (PMID 21298039)
- [APP protein modified form binds to Aluminum] which results in decreased expression of EIF4E3 mRNA (PMID 21298039)
- [APP protein modified form binds to Aluminum] which results in decreased expression of ELMOD1 mRNA (PMID 21298039)
- [APP protein modified form binds to Aluminum] which results in decreased expression of EML2 mRNA (PMID 21298039)
- [APP protein modified form binds to Aluminum] which results in decreased expression of EMX1 mRNA (PMID 21298039)
- [APP protein modified form binds to Aluminum] which results in decreased expression of ENDOU mRNA (PMID 21298039)
- [APP protein modified form binds to Aluminum] which results in decreased expression of ENPP4 mRNA (PMID 21298039)
- [APP protein modified form binds to Aluminum] which results in decreased expression of ENPP6 mRNA (PMID 21298039)
- [APP protein modified form binds to Aluminum] which results in decreased expression of EOMES mRNA (PMID 21298039)
- [APP protein modified form binds to Aluminum] which results in decreased expression of EP300 mRNA (PMID 21298039)
- [APP protein modified form binds to Aluminum] which results in decreased expression of EPB41L4A mRNA (PMID 21298039)
- [APP protein modified form binds to Aluminum] which results in decreased expression of EPB41 mRNA (PMID 21298039)
- [APP protein modified form binds to Aluminum] which results in decreased expression of EPS8L1 mRNA (PMID 21298039)
- [APP protein modified form binds to Aluminum] which results in decreased expression of ERBB3 mRNA (PMID 21298039)
- [APP protein modified form binds to Aluminum] which results in decreased expression of ERICH1 mRNA (PMID 21298039)
- [APP protein modified form binds to Aluminum] which results in decreased expression of ERMN mRNA (PMID 21298039)
- [APP protein modified form binds to Aluminum] which results in decreased expression of ERN1 mRNA (PMID 21298039)
- [APP protein modified form binds to Aluminum] which results in decreased expression of ESR1 mRNA (PMID 21298039)
- [APP protein modified form binds to Aluminum] which results in decreased expression of ESRRG mRNA (PMID 21298039)
- [APP protein modified form binds to Aluminum] which results in decreased expression of ETNPPL mRNA (PMID 21298039)
- [APP protein modified form binds to Aluminum] which results in decreased expression of EVA1A mRNA (PMID 21298039)
- [APP protein modified form binds to Aluminum] which results in decreased expression of EVI5 mRNA (PMID 21298039)
- [APP protein modified form binds to Aluminum] which results in decreased expression of EVX2 mRNA (PMID 21298039)
- [APP protein modified form binds to Aluminum] which results in decreased expression of EXD1 mRNA (PMID 21298039)
- [APP protein modified form binds to Aluminum] which results in decreased expression of F11 mRNA (PMID 21298039)
- [APP protein modified form binds to Aluminum] which results in decreased expression of F2 mRNA (PMID 21298039)
- [APP protein modified form binds to Aluminum] which results in decreased expression of FAM117A mRNA (PMID 21298039)
- [APP protein modified form binds to Aluminum] which results in decreased expression of FAM161B mRNA (PMID 21298039)
- [APP protein modified form binds to Aluminum] which results in decreased expression of FAM200A mRNA (PMID 21298039)
- [APP protein modified form binds to Aluminum] which results in decreased expression of FAM217A mRNA (PMID 21298039)
- [APP protein modified form binds to Aluminum] which results in decreased expression of FAM98B mRNA (PMID 21298039)
- [APP protein modified form binds to Aluminum] which results in decreased expression of FAM9C mRNA (PMID 21298039)
- [APP protein modified form binds to Aluminum] which results in decreased expression of FANCM mRNA (PMID 21298039)
- [APP protein modified form binds to Aluminum] which results in decreased expression of FBN3 mRNA (PMID 21298039)
- [APP protein modified form binds to Aluminum] which results in decreased expression of FCER1G mRNA (PMID 21298039)
- [APP protein modified form binds to Aluminum] which results in decreased expression of FEV mRNA (PMID 21298039)
- [APP protein modified form binds to Aluminum] which results in decreased expression of FGF16 mRNA (PMID 21298039)
- [APP protein modified form binds to Aluminum] which results in decreased expression of FGF22 mRNA (PMID 21298039)
- [APP protein modified form binds to Aluminum] which results in decreased expression of FGF5 mRNA (PMID 21298039)
- [APP protein modified form binds to Aluminum] which results in decreased expression of FGFRL1 mRNA (PMID 21298039)
- [APP protein modified form binds to Aluminum] which results in decreased expression of FIGN mRNA (PMID 21298039)
- [APP protein modified form binds to Aluminum] which results in decreased expression of FILIP1 mRNA (PMID 21298039)
- [APP protein modified form binds to Aluminum] which results in decreased expression of FITM1 mRNA (PMID 21298039)
- [APP protein modified form binds to Aluminum] which results in decreased expression of FKBP11 mRNA (PMID 21298039)
- [APP protein modified form binds to Aluminum] which results in decreased expression of FLCN mRNA (PMID 21298039)
- [APP protein modified form binds to Aluminum] which results in decreased expression of FMO3 mRNA (PMID 21298039)
- [APP protein modified form binds to Aluminum] which results in decreased expression of FNDC11 mRNA (PMID 21298039)
- [APP protein modified form binds to Aluminum] which results in decreased expression of FNTB mRNA (PMID 21298039)
- [APP protein modified form binds to Aluminum] which results in decreased expression of FOXI2 mRNA (PMID 21298039)
- [APP protein modified form binds to Aluminum] which results in decreased expression of FOXN1 mRNA (PMID 21298039)
- [APP protein modified form binds to Aluminum] which results in decreased expression of FOXP3 mRNA (PMID 21298039)
- [APP protein modified form binds to Aluminum] which results in decreased expression of FOXP4 mRNA (PMID 21298039)
- [APP protein modified form binds to Aluminum] which results in decreased expression of FRMPD1 mRNA (PMID 21298039)
- [APP protein modified form binds to Aluminum] which results in decreased expression of FSCB mRNA (PMID 21298039)
- [APP protein modified form binds to Aluminum] which results in decreased expression of FXYD4 mRNA (PMID 21298039)
- [APP protein modified form binds to Aluminum] which results in decreased expression of FYB1 mRNA (PMID 21298039)
- [APP protein modified form binds to Aluminum] which results in decreased expression of GAB2 mRNA (PMID 21298039)
- [APP protein modified form binds to Aluminum] which results in decreased expression of GABRG2 mRNA (PMID 21298039)
- [APP protein modified form binds to Aluminum] which results in decreased expression of GAS2L2 mRNA (PMID 21298039)
- [APP protein modified form binds to Aluminum] which results in decreased expression of GATA1 mRNA (PMID 21298039)
- [APP protein modified form binds to Aluminum] which results in decreased expression of GBP6 mRNA (PMID 21298039)
- [APP protein modified form binds to Aluminum] which results in decreased expression of GBX1 mRNA (PMID 21298039)
- [APP protein modified form binds to Aluminum] which results in decreased expression of GCKR mRNA (PMID 21298039)
- [APP protein modified form binds to Aluminum] which results in decreased expression of GHDC mRNA (PMID 21298039)
- [APP protein modified form binds to Aluminum] which results in decreased expression of GHSR mRNA (PMID 21298039)
- [APP protein modified form binds to Aluminum] which results in decreased expression of GIMAP7 mRNA (PMID 21298039)
- [APP protein modified form binds to Aluminum] which results in decreased expression of GIMAP8 mRNA (PMID 21298039)
- [APP protein modified form binds to Aluminum] which results in decreased expression of GJA3 mRNA (PMID 21298039)
- [APP protein modified form binds to Aluminum] which results in decreased expression of GJB6 mRNA (PMID 21298039)
- [APP protein modified form binds to Aluminum] which results in decreased expression of GLIPR1L2 mRNA (PMID 21298039)
- [APP protein modified form binds to Aluminum] which results in decreased expression of GLRA2 mRNA (PMID 21298039)
- [APP protein modified form binds to Aluminum] which results in decreased expression of GLRA3 mRNA (PMID 21298039)
- [APP protein modified form binds to Aluminum] which results in decreased expression of GLYR1 mRNA (PMID 21298039)
- [APP protein modified form binds to Aluminum] which results in decreased expression of GMFG mRNA (PMID 21298039)
- [APP protein modified form binds to Aluminum] which results in decreased expression of GNAQ mRNA (PMID 21298039)
- [APP protein modified form binds to Aluminum] which results in decreased expression of GNAT2 mRNA (PMID 21298039)
- [APP protein modified form binds to Aluminum] which results in decreased expression of GNB1L mRNA (PMID 21298039)
- [APP protein modified form binds to Aluminum] which results in decreased expression of GNPDA2 mRNA (PMID 21298039)
- [APP protein modified form binds to Aluminum] which results in decreased expression of GPAT3 mRNA (PMID 21298039)
- [APP protein modified form binds to Aluminum] which results in decreased expression of GPATCH4 mRNA (PMID 21298039)
- [APP protein modified form binds to Aluminum] which results in decreased expression of GPHA2 mRNA (PMID 21298039)
- [APP protein modified form binds to Aluminum] which results in decreased expression of GPR107 mRNA (PMID 21298039)
- [APP protein modified form binds to Aluminum] which results in decreased expression of GPR146 mRNA (PMID 21298039)
- [APP protein modified form binds to Aluminum] which results in decreased expression of GPR17 mRNA (PMID 21298039)
- [APP protein modified form binds to Aluminum] which results in decreased expression of GPR26 mRNA (PMID 21298039)
- [APP protein modified form binds to Aluminum] which results in decreased expression of GPR55 mRNA (PMID 21298039)
- [APP protein modified form binds to Aluminum] which results in decreased expression of GPR87 mRNA (PMID 21298039)
- [APP protein modified form binds to Aluminum] which results in decreased expression of GREB1L mRNA (PMID 21298039)
- [APP protein modified form binds to Aluminum] which results in decreased expression of GRIK1 mRNA (PMID 21298039)
- [APP protein modified form binds to Aluminum] which results in decreased expression of GSTA5 mRNA (PMID 21298039)
- [APP protein modified form binds to Aluminum] which results in decreased expression of GSTO2 mRNA (PMID 21298039)
- [APP protein modified form binds to Aluminum] which results in decreased expression of GTF2A1 mRNA (PMID 21298039)
- [APP protein modified form binds to Aluminum] which results in decreased expression of GTF3C6 mRNA (PMID 21298039)
- [APP protein modified form binds to Aluminum] which results in decreased expression of GUCA1C mRNA (PMID 21298039)
- [APP protein modified form binds to Aluminum] which results in decreased expression of GUCA2B mRNA (PMID 21298039)
- [APP protein modified form binds to Aluminum] which results in decreased expression of H2AP mRNA (PMID 21298039)
- [APP protein modified form binds to Aluminum] which results in decreased expression of HAGHL mRNA (PMID 21298039)
- [APP protein modified form binds to Aluminum] which results in decreased expression of HAVCR1 mRNA (PMID 21298039)
- [APP protein modified form binds to Aluminum] which results in decreased expression of HCG27 mRNA (PMID 21298039)
- [APP protein modified form binds to Aluminum] which results in decreased expression of HEATR4 mRNA (PMID 21298039)
- [APP protein modified form binds to Aluminum] which results in decreased expression of HEYL mRNA (PMID 21298039)
- [APP protein modified form binds to Aluminum] which results in decreased expression of HHIP mRNA (PMID 21298039)
- [APP protein modified form binds to Aluminum] which results in decreased expression of HIP1 mRNA (PMID 21298039)
- [APP protein modified form binds to Aluminum] which results in decreased expression of HJURP mRNA (PMID 21298039)
- [APP protein modified form binds to Aluminum] which results in decreased expression of HK1 mRNA (PMID 21298039)
- [APP protein modified form binds to Aluminum] which results in decreased expression of HLA-DOB mRNA (PMID 21298039)
- [APP protein modified form binds to Aluminum] which results in decreased expression of HLA-DRB3 mRNA (PMID 21298039)
- [APP protein modified form binds to Aluminum] which results in decreased expression of HNRNPR mRNA (PMID 21298039)
- [APP protein modified form binds to Aluminum] which results in decreased expression of HOMER2 mRNA (PMID 21298039)
- [APP protein modified form binds to Aluminum] which results in decreased expression of HOMER3 mRNA (PMID 21298039)
- [APP protein modified form binds to Aluminum] which results in decreased expression of HOXD13 mRNA (PMID 21298039)
- [APP protein modified form binds to Aluminum] which results in decreased expression of HPD mRNA (PMID 21298039)
- [APP protein modified form binds to Aluminum] which results in decreased expression of HRH1 mRNA (PMID 21298039)
- [APP protein modified form binds to Aluminum] which results in decreased expression of HRH4 mRNA (PMID 21298039)
- [APP protein modified form binds to Aluminum] which results in decreased expression of HSD3B2 mRNA (PMID 21298039)
- [APP protein modified form binds to Aluminum] which results in decreased expression of HSPB9 mRNA (PMID 21298039)
- [APP protein modified form binds to Aluminum] which results in decreased expression of HTR1B mRNA (PMID 21298039)
- [APP protein modified form binds to Aluminum] which results in decreased expression of HTR2B mRNA (PMID 21298039)
- [APP protein modified form binds to Aluminum] which results in decreased expression of HTR5A mRNA (PMID 21298039)
- [APP protein modified form binds to Aluminum] which results in decreased expression of HTRA3 mRNA (PMID 21298039)
- [APP protein modified form binds to Aluminum] which results in decreased expression of HTRA4 mRNA (PMID 21298039)
- [APP protein modified form binds to Aluminum] which results in decreased expression of HUS1B mRNA (PMID 21298039)
- [APP protein modified form binds to Aluminum] which results in decreased expression of IBTK mRNA (PMID 21298039)
- [APP protein modified form binds to Aluminum] which results in decreased expression of ID3 mRNA (PMID 21298039)
- [APP protein modified form binds to Aluminum] which results in decreased expression of IDO2 mRNA (PMID 21298039)
- [APP protein modified form binds to Aluminum] which results in decreased expression of IFNA1 mRNA (PMID 21298039)
- [APP protein modified form binds to Aluminum] which results in decreased expression of IFNA6 mRNA (PMID 21298039)
- [APP protein modified form binds to Aluminum] which results in decreased expression of IGFL2 mRNA (PMID 21298039)
- [APP protein modified form binds to Aluminum] which results in decreased expression of IKZF2 mRNA (PMID 21298039)
- [APP protein modified form binds to Aluminum] which results in decreased expression of IL10RA mRNA (PMID 21298039)
- [APP protein modified form binds to Aluminum] which results in decreased expression of IL13RA2 mRNA (PMID 21298039)
- [APP protein modified form binds to Aluminum] which results in decreased expression of IL15 mRNA (PMID 21298039)
- [APP protein modified form binds to Aluminum] which results in decreased expression of IL1R1 mRNA (PMID 21298039)
- [APP protein modified form binds to Aluminum] which results in decreased expression of IL20RB mRNA (PMID 21298039)
- [APP protein modified form binds to Aluminum] which results in decreased expression of IL22RA2 mRNA (PMID 21298039)
- [APP protein modified form binds to Aluminum] which results in decreased expression of IL27RA mRNA (PMID 21298039)
- [APP protein modified form binds to Aluminum] which results in decreased expression of IL2 mRNA (PMID 21298039)
- [APP protein modified form binds to Aluminum] which results in decreased expression of IL36B mRNA (PMID 21298039)
- [APP protein modified form binds to Aluminum] which results in decreased expression of INO80E mRNA (PMID 21298039)
- [APP protein modified form binds to Aluminum] which results in decreased expression of INSL6 mRNA (PMID 21298039)
- [APP protein modified form binds to Aluminum] which results in decreased expression of INTS10 mRNA (PMID 21298039)
- [APP protein modified form binds to Aluminum] which results in decreased expression of IRGQ mRNA (PMID 21298039)
- [APP protein modified form binds to Aluminum] which results in decreased expression of IRX1 mRNA (PMID 21298039)
- [APP protein modified form binds to Aluminum] which results in decreased expression of IRX2 mRNA (PMID 21298039)
- [APP protein modified form binds to Aluminum] which results in decreased expression of ISL2 mRNA (PMID 21298039)
- [APP protein modified form binds to Aluminum] which results in decreased expression of ITIH2 mRNA (PMID 21298039)
- [APP protein modified form binds to Aluminum] which results in decreased expression of ITIH4 mRNA (PMID 21298039)
- [APP protein modified form binds to Aluminum] which results in decreased expression of ITLN2 mRNA (PMID 21298039)
- [APP protein modified form binds to Aluminum] which results in decreased expression of JADE2 mRNA (PMID 21298039)
- [APP protein modified form binds to Aluminum] which results in decreased expression of JAML mRNA (PMID 21298039)
- [APP protein modified form binds to Aluminum] which results in decreased expression of JOSD2 mRNA (PMID 21298039)
- [APP protein modified form binds to Aluminum] which results in decreased expression of JSRP1 mRNA (PMID 21298039)
- [APP protein modified form binds to Aluminum] which results in decreased expression of KANK3 mRNA (PMID 21298039)
- [APP protein modified form binds to Aluminum] which results in decreased expression of KAT6B mRNA (PMID 21298039)
- [APP protein modified form binds to Aluminum] which results in decreased expression of KBTBD4 mRNA (PMID 21298039)
- [APP protein modified form binds to Aluminum] which results in decreased expression of KCNC1 mRNA (PMID 21298039)
- [APP protein modified form binds to Aluminum] which results in decreased expression of KCNH8 mRNA (PMID 21298039)
- [APP protein modified form binds to Aluminum] which results in decreased expression of KCNJ12 mRNA (PMID 21298039)
- [APP protein modified form binds to Aluminum] which results in decreased expression of KCNJ15 mRNA (PMID 21298039)
- [APP protein modified form binds to Aluminum] which results in decreased expression of KCNJ16 mRNA (PMID 21298039)
- [APP protein modified form binds to Aluminum] which results in decreased expression of KCNJ3 mRNA (PMID 21298039)
- [APP protein modified form binds to Aluminum] which results in decreased expression of KCNK13 mRNA (PMID 21298039)
- [APP protein modified form binds to Aluminum] which results in decreased expression of KCNMB2 mRNA (PMID 21298039)
- [APP protein modified form binds to Aluminum] which results in decreased expression of KCNN1 mRNA (PMID 21298039)
- [APP protein modified form binds to Aluminum] which results in decreased expression of KDM6A mRNA (PMID 21298039)
- [APP protein modified form binds to Aluminum] which results in decreased expression of KERA mRNA (PMID 21298039)
- [APP protein modified form binds to Aluminum] which results in decreased expression of KIAA0513 mRNA (PMID 21298039)
- [APP protein modified form binds to Aluminum] which results in decreased expression of KIF17 mRNA (PMID 21298039)
- [APP protein modified form binds to Aluminum] which results in decreased expression of KIF18A mRNA (PMID 21298039)
- [APP protein modified form binds to Aluminum] which results in decreased expression of KIR3DS1 mRNA (PMID 21298039)
- [APP protein modified form binds to Aluminum] which results in decreased expression of KLF6 mRNA (PMID 21298039)
- [APP protein modified form binds to Aluminum] which results in decreased expression of KLHDC7B mRNA (PMID 21298039)
- [APP protein modified form binds to Aluminum] which results in decreased expression of KLHL14 mRNA (PMID 21298039)
- [APP protein modified form binds to Aluminum] which results in decreased expression of KLHL41 mRNA (PMID 21298039)
